Organism: Sinorhizobium meliloti 1021
Source: CollecTF

Activated targets (1):
- SMc01580: site AGCGTGCCTTTTTTTCGCCACAA at NC_003047.1:2517327-2517349, DNA-array expression analysis, DNAse footprinting, EMSA, GUS reporter gene assay, PMID 19749054

Regulon: ChvI regulon
Regulator gene: P50350
